Heparan sulfate biosynthesis in Rattus norvegicus (Rat)

Class: Glycan metabolism

Member: Bifunctional heparan sulfate N-deacetylase/N-sulfotransferase 1, gene Ndst1, UniProt Q02353, EC 3.5.1.-, 2.8.2.8
  N-acetyl-alpha-D-glucosaminyl-[heparan sulfate](n) + H2O => alpha-D-glucosaminyl-[heparan sulfate](n) + acetate [RHEA:70587]
  alpha-D-glucosaminyl-[heparan sulfate](n) + 3'-phosphoadenylyl sulfate => N-sulfo-alpha-D-glucosaminyl-[heparan sulfate](n) + adenosine 3',5'-bisphosphate + 2 H(+) [RHEA:21980] PMID:1379236, PMID:3422231, PMID:8483907, PMID:9890952
  Regulation: The deacetylase activity is specifically inhibited by N-Ethylmaleimide (PubMed:8483907). The sulfotransferase activity is specifically inhibited by 3',5'-ADP (PubMed:8483907).
  Location: Golgi apparatus membrane; Single-pass type II membrane protein. Golgi apparatus, trans-Golgi network membrane; Single-pass type II membrane protein. Golgi apparatus, cis-Golgi network membrane; Single-pass type II membrane protein
  Evidence for the pathway: experimental (PMID:1379236, PMID:3422231)
Member: Xylosyltransferase 1, gene Xylt1, UniProt Q9EPI1, EC 2.4.2.26
  L-seryl-[protein] + UDP-alpha-D-xylose = 3-O-(beta-D-xylosyl)-L-seryl-[protein] + UDP + H(+) [RHEA:50192]
  Cofactors: a divalent metal cation
  Location: Golgi apparatus membrane; Single-pass type II membrane protein
  Function: Catalyzes the first step in the biosynthesis of chondroitin sulfate and dermatan sulfate proteoglycans, such as DCN. Transfers D-xylose from UDP-D-xylose to specific serine residues of the core protein. Required for normal maturation of chondrocytes during bone development, normal onset of ossification and normal embryonic and postnatal skeleton development, especially of the long bones.
  Evidence for the pathway: by similarity
Member: Xylosyltransferase 2, gene Xylt2, UniProt Q9EPI0, EC 2.4.2.26
  L-seryl-[protein] + UDP-alpha-D-xylose = 3-O-(beta-D-xylosyl)-L-seryl-[protein] + UDP + H(+) [RHEA:50192]
  Cofactors: Mg(2+), Mn(2+)
  Location: Golgi apparatus membrane; Single-pass type II membrane protein. Secreted
  Evidence for the pathway: by similarity
